Pathway figure: S1P signaling in HCC progression
Paper: Role of Sphingosine Kinase 1 and Sphingosine-1-Phosphate Axis in Hepatocellular Carcinoma. Michael Maceyka, et al. Handb Exp Pharmacol. ;259:3-17. PMC6980368, F2
Automatic matches of the figure's words to Homo sapiens gene names (unchecked): SPNS2, HGF, S1PR1, MMP7, TRAF2, BECN1, CDH1

Caption: S1P signaling in HCC progression. S1P can regulate signaling and physiological processes in several pathways to promote HCC. As indicated in the text, these include increasing cell motility and proliferation through S1PR1/3 activation, S1PR1/3-mediated activation of ERK and AKT, degradation of E-cadherin to promote EMT, and proteolysis of syndecan-1 to induce HGF signaling. The EMT can be regulated by a unique pathway involving the SphK1-TRAF2-beclin1-E-cadherin signaling cascade in HCC cells
